4 reactions in ModelSEED biochemistry, ordered through shared intermediates.

1. isotrichodiol <=> H2O + 12,13-epoxytrichothec-9-ene
  unnamed reaction, rxn44023
2. O2 + Reduced flavin + 12,13-epoxytrichothec-9-ene <=> H2O + H+ + Flavin + 12,13-epoxy-trichothec-9-en-4beta-ol
  unnamed reaction, rxn41721
3. Acetyl-CoA + 12,13-epoxy-trichothec-9-en-4beta-ol <=> CoA + 12,13-epoxytrichothec-9-en-4-ol acetate
  trichdermol acetyltransferase, rxn43951
4. 12,13-epoxy-trichothec-9-en-4beta-ol + 2,4,6 octatrienedioyl-CoA <=> CoA + harzianum A
  trichodermin acyltransferase, rxn45733

Name of this MetaCyc pathway: harzianum A and trichodermin biosynthesis
Classes: Sesquiterpenoid Biosynthesis; Terpenoid Biosynthesis; Secondary Metabolite Biosynthesis
Contained in: superpathway of trichothecene biosynthesis